# 10-formyltetrahydropteroyldiglutamate:L-glutamate gamma-ligase (ADP-forming)
KEGG reaction R05197

[Equation]
n-1 ATP + (6R)-10-Formyltetrahydropteroyldiglutamate + n-1 L-Glutamate <=> n-1 ADP + n-1 Orthophosphate + 10-Formyltetrahydrofolylpolyglutamate

[Compounds]
  ATP (C00002, C10H16N5O13P3)
  ADP (C00008, C10H15N5O10P2)
  Orthophosphate (C00009, H3PO4)
  L-Glutamate (C00025, C5H9NO4)
  (6R)-10-Formyltetrahydropteroyldiglutamate (C05928, C25H30N8O10)
  10-Formyltetrahydrofolylpolyglutamate (C05929, C25H30N8O10(C5H7NO3)n-2)

[Substrate-product pairs]
  ATP / ADP (RC00002)
  L-Glutamate / 10-Formyltetrahydrofolylpolyglutamate (RC00064)
  (6R)-10-Formyltetrahydropteroyldiglutamate / 10-Formyltetrahydrofolylpolyglutamate (RC00090)

[Enzymes]
  tetrahydrofolate synthase (EC 6.3.2.17)
